Homeostatic imbalance of KA and QUIN leading to TRD
The HPA axis and kynurenine pathway: exploring the role of stress and neuroinflammation in treatment-resistant depression. Madhura M. Bose, et al. Pharmacol Rep. 2025 Nov 19;78(2). PMC12975799, F1

Homeostatic imbalance of KA and QUIN leading to TRD. The imbalance between neuroprotective KA and neurotoxic QUIN of the kynurenine pathway. In TRD, excessive QUIN production promotes excitotoxicity and neuroinflammation, while reduced KA weakens neuroprotection. The resulting homeostatic disruption contributes to impaired neuronal function, persistent depressive symptoms, and poor treatment response. KA, kynurenic acid; MDD, major depressive disorder; QUIN, quinolinic acid; TRD, treatment-resistant depression
